Biosynthesis of Acyldepsipeptide 1 (ADEP1, factor A) in Streptomyces hawaiiensis

Organism: Streptomyces hawaiiensis (NCBI taxon 67305)
Biosynthetic class: NRPS, Type I; PKS
Locus: MK047367.1
Annotation: completeness unknown, quality questionable.

Compounds
- Acyldepsipeptide 1 (ADEP1, factor A): C38H50N6O8, 718.3690 Da; SMILES O=C([C@H](C[C@@H](C)C1)N1C([C@H](C)NC([C@H](C)N2C)=O)=O)OC[C@H](NC(C(NC(/C=C/C=C/C=C/C)=O)CC3=CC=CC=C3)=O)C(N4[C@@H](CCC4)C2=O)=O; bioactivity: Antibiotic (antibacterial); structure evidence: Mass spectrometry [doi:10.1128/aem.01292-19]; database ids pubchem:24767779

Assembly line
Modules named Unk have no recorded position, so they may be out of order or listed twice.
Module Unk01 on adeG (NRPS type1): adenylation selecting phenylalanine [Structure-based inference; Sequence-based prediction]. inactive
Module Unk02 on adeG (NRPS type1): adenylation selecting serine [Structure-based inference; Sequence-based prediction]. inactive
Module Unk03 on adeG (NRPS type1): adenylation selecting proline [Enzyme-coupled assay; Structure-based inference; Sequence-based prediction]. inactive
Module Unk04 on adeG (NRPS type1): adenylation selecting alanine [Structure-based inference; Sequence-based prediction]. inactive
Module Unk05 on adeH (NRPS type1): adenylation selecting alanine [Structure-based inference; Sequence-based prediction]. inactive
Module Unk06 on adeH (NRPS type1): adenylation selecting proline, 4R-methylproline [Enzyme-coupled assay; Structure-based inference; Sequence-based prediction]. inactive

Genes, in cluster order
- QED88045.1: putative regulator component
- QED88046.1: putative regulator component
- QED88047.1: putative XRE family transcriptional regulator
- adeA (QED88048.1): leucine hydroxylase. predicted role: biosynthetic, additional; domains PhyH
- adeB (QED88049.1): alcohol dehydrogenase. predicted role: biosynthetic, additional; domain order PKS_ER
- adeC (QED88050.1): acyl carrier protein. predicted role: biosynthetic, additional; domain order PP-binding
- adeD (QED88051.1): 3-oxoacyl-ACP synthase alpha. predicted role: biosynthetic; domain order PKS_KS(Iterative-KS)
- adeE (QED88052.1): 3-oxoacyl-ACP synthase beta. predicted role: biosynthetic; domains t2fas
- adeF (QED88053.1): 3-oxoacyl-ACP reductase. predicted role: biosynthetic, additional; domain order PKS_KR
- adeG (QED88054.1): nonribosomal peptide synthetase. predicted role: biosynthetic; domain order Condensation_Starter - AMP-binding - PCP - Condensation_LCL - AMP-binding - PCP - Condensation_LCL - AMP-binding - PCP - Condensation_LCL - AMP-binding - nMT - PCP
- adeH (QED88055.1): nonribosomal peptide synthetase. predicted role: biosynthetic; domain order Condensation_LCL - AMP-binding - PCP - Condensation_LCL - AMP-binding - PCP - Thioesterase
- adeI (QED88056.1): MbtH-like protein. predicted role: biosynthetic, additional
- QED88057.1: transposase
- QED88058.1: hypothetical protein
- QED88059.1: transposase
- QED88060.1: transposase
- QED88061.1: transposase
- QED88062.1: hypothetical protein
- clpPADEP (QED88063.1): ClpPADEP

References: doi:10.1128/aem.01292-19, doi:10.1038/nm1306